ZK112993
Type: synthetic organic

Targets:
- Glucocorticoid receptor [NR3C1] (antagonist, selective; human)
- Mineralocorticoid receptor [NR3C2] (antagonist, selective; human)
- Progesterone receptor [PGR] (antagonist, selective; human)